Hub gene multi-factor regulatory network
Bioinformatics analysis of genes related to iron death in diabetic nephropathy through network and pathway levels based approaches. Yaling Hu, et al. PLoS One. 2021;16(11):e0259436. PMC8568295, F9

Colors and shapes indicate different factor types. Green is hub gene mRNA, pink is transcription factor, and purple is non-coding gene miRNA.

Candidate Homo sapiens genes, from OCR of the figure and alias matching: WT1, VDR, ITGAM, KLF4, SPI1, FPR3, ITGB2, KLF5, SP3, C3AR1, SP2, SP1, RUNX1
